4-methylphenyl adenosylcobamide biosynthesis from adenosylcobinamide-GDP

Organisms with evidence: Sporomusa ovata, Veillonella parvula
Source: MetaCyc
The source copy stores no step order; order and directions below are inferred from shared metabolites.

Reactions in order:
1. β-nicotinate D-ribonucleotide + 4-methylphenol => nicotinate + 4-methylphenyl ribotide phosphate + H+ (EC 2.4.2.55; RXN-16790)
   enzyme: nicotinate D-ribonucleotide:4-methylphenol phospho-D-ribosyltransferase [Sporomusa ovata], encoded by arsB (F6MZ56) + arsA (F6MZ55)
   enzyme: nicotinate D-ribonucleotide:4-methylphenol phospho-D-ribosyltransferase [Veillonella parvula], encoded by arsB (D1BP26) + arsA (D1BP27)
2. adenosylcobinamide-GDP + 4-methylphenyl ribotide phosphate => 4-methylphenyl-Coβ-adenosylcobamide 5'-phosphate + GMP + H+ (EC 2.7.8.26; RXN-19297)
   enzyme: adenosylcobinamide-GDP 4-methylphenyl ribotide phosphate transferase [Sporomusa ovata], encoded by cobS (A0A0U1KV23)
3. 4-methylphenyl-Coβ-adenosylcobamide 5'-phosphate + H2O => 4-methylphenyl-Coβ-adenosylcobamide + phosphate (EC 3.1.3.73; RXN-19314)
   enzyme: adenosylcobamide phosphatase [Veillonella parvula], encoded by cobC (A0A239TK08)

Genes (4): arsB, arsA, cobS, cobC

Identifier: PWY-7963
Synonyms: p-cresolyl adenosylcobamide biosynthesis
Pathway class: Adenosylcobamide Biosynthesis
Expected taxonomic range: Bacteria
Key reactions: nicotinate D-ribonucleotide:4-methylphenol phospho-D-ribosyltransferase
